Text mining of the figure suggests these Homo sapiens genes: TLR2, TLR1, TLR4, TLR5, TLR10, TIRAP, MYD88, TRAF6, JUN, TLR3, TLR9, TLR7, TLR8, TRAF3, IRF3, IRF7, IRAK4

Caption: Overview of Toll-like receptor (TLR) signaling pathways. This schematic depicts the cell-surface TLRs (TLR-1, TLR-2, TLR-4, TLR-5, and TLR-6) and their ligands (flagellin, diacyl lipopeptides, triacyl lipopeptides, and LPS). It also shows endosomal TLRs (TLR-3, TLR-7, TLR-8, and TLR-9) recognizing CpG DNA and RNA molecules. The diagram illustrates the subsequent signaling cascades involving adaptor proteins such as MYD88, TRIF, and TRAF6, leading to the activation of NF-κB and IRFs and resulting in the expression of pro-inflammatory cytokines and type I interferons. Created in BioRender. Jurczuk, A. (2025) https://BioRender.com/fahv025 (accessed on 27 November 2025)
Paper: Toll-like Receptors in Inborn Errors of Immunity in Children: Diagnostic Potential and Therapeutic Frontiers—A Review of the Latest Data. Aleksandra Jurczuk, et al. Cells. 2025 Dec;14(23). PMC12691159, F4
Pathway figure: Toll-like receptor (TLR) signaling pathways
